Glyceraldehyde-3-phosphate dehydrogenase (Aldose 1-epimerase, Solyc02g087800.2, UniProt K4BBT6)

Organism: not recorded
Copies in the complex: 4

Function:
Converts alpha-aldose to the beta-anomer.

Reactions catalysed:
D-Glyceraldehyde 3-phosphate + NAD + Phosphoric acid <=> Glyceric acid 1,3-biphosphate + NADH
Glyceric acid 1,3-biphosphate + NADPH + Hydrogen Ion <= D-Glyceraldehyde 3-phosphate + NADP + Phosphate